Reaction: H2O + Phosphopeptide <-> Phosphate + Peptide (SABIO-RK)

Pseudomonas syringae: Acting on phosphates (EC 4.2.3), hopAI1 (Q888W0). Source: The phosphothreonine lyase activity of a bacterial type III effector family (PMID 17303758).
  - H2O + Phosphopeptide => Peptide + Phosphate; rate law Michaelis-Menten; recombinant; pH 7.4, 30 °C; Km(Phosphopeptide) 0.0001321 ± 8.1e-06 M, concentration(Phosphopeptide) 0 to 0.0005 M, kcat 0.7 ± 0.02 s^-1
Salmonella typhimurium: Acting on phosphates (EC 4.2.3), spvC (P0A2M9). Source: The phosphothreonine lyase activity of a bacterial type III effector family (PMID 17303758).
  - H2O + Phosphopeptide => Phosphate + Peptide; rate law Michaelis-Menten; recombinant; pH 7.4, 30 °C; Km(Phosphopeptide) 2.85e-05 ± 5e-07 M, concentration(Phosphopeptide) 0 to 0.0005 M, kcat 1.94 ± 0.05 s^-1
Shigella flexneri: Acting on phosphates (EC 4.2.3), ospF (Q8VSP9). Source: The phosphothreonine lyase activity of a bacterial type III effector family (PMID 17303758).
  - Phosphopeptide + H2O => Peptide + Phosphate; rate law Michaelis-Menten; recombinant; pH 7.4, 30 °C; kcat/Km(Phosphopeptide) 7368 ± 497 M^-1 s^-1, Km(Phosphopeptide) 9.58e-05 ± 2.4e-06 M, kcat 0.7 ± 0.04 s^-1, concentration(Phosphopeptide) 0 to 0.0005 M
  - H2O + Phosphopeptide => Peptide + Phosphate; rate law Michaelis-Menten; recombinant; pH 7.4, 30 °C; concentration(Phosphopeptide) 0 to 0.0005 M, kcat/Km(Phosphopeptide) 2108 ± 178 M^-1 s^-1, Km(Phosphopeptide) 0.000282 ± 1.22e-05 M, kcat 0.59 ± 0.03 s^-1
  - H2O + Phosphopeptide => Phosphate + Peptide; rate law Michaelis-Menten; recombinant; pH 7.4, 30 °C; kcat/Km(Phosphopeptide) 84 ± 7 M^-1 s^-1, kcat 0.024 ± 0.001 s^-1, Km(Phosphopeptide) 0.0002913 ± 2.39e-05 M, concentration(Phosphopeptide) 0 to 0.0005 M
  - Phosphopeptide + H2O => Peptide + Phosphate; rate law Michaelis-Menten; recombinant; pH 7.4, 30 °C; kcat/Km(Phosphopeptide) 5.843e+04 ± 9424 M^-1 s^-1, Km(Phosphopeptide) 2.26e-05 ± 2e-06 M, kcat 1.28 ± 0.09 s^-1, concentration(Phosphopeptide) 0 to 0.0005 M